iSFV_1184: Nucleotide Salvage Pathway
Organism: Shigella flexneri 5 str. 8401
138 reactions and 74 genes.

- 2',3'-Cyclic UMP + H2O => 3 UMP + H+ in the periplasm. 2',3'-cyclic-nucleotide phosphodiesterase (UMP) (periplasm) (EC 3.1.4.16), encoded by cpdB [SFV_4274].
- 3 UMP + H2O => Phosphate + Uridine in the periplasm. 3'-nucleotidase (UMP) (periplasm) (EC 3.1.3.6), encoded by cpdB [SFV_4274].
- 2',3'-Cyclic CMP + H2O => 3 CMP + H+ in the periplasm. 2',3'-cyclic-nucleotide phosphodiesterase (CMP) (periplasm) (EC 3.1.4.16), encoded by cpdB [SFV_4274].
- 3 CMP + H2O => Cytidine + Phosphate in the periplasm. 3'-nucleotidase (CMP) (periplasm) (EC 3.1.3.6), encoded by cpdB [SFV_4274].
- 2',3'-Cyclic AMP + H2O => 3 AMP + H+ in the periplasm. 2',3'-cyclic-nucleotide phosphodiesterase (AMP) (periplasm) (EC 3.1.4.16), encoded by cpdB [SFV_4274].
- 3 AMP + H2O => Adenosine + Phosphate in the periplasm. 3'-nucleotidase (AMP) (periplasm) (EC 3.1.3.6), encoded by cpdB [SFV_4274].
- 2',3'-Cyclic GMP + H2O => Guanosine 3 phosphate + H+ in the periplasm. 2',3'-cyclic-nucleotide phosphodiesterase (GMP) (periplasm) (EC 3.1.4.16), encoded by cpdB [SFV_4274].
- Guanosine 3 phosphate + H2O => Guanosine + Phosphate in the periplasm. 3'-nucleotidase (GMP) (periplasm) (EC 3.1.3.6), encoded by cpdB [SFV_4274].
- AMP + ATP <=> 2 ADP in the cytosol. Adenylate kinase (EC 2.7.4.3), encoded by adk [SFV_0447].
- AMP + GTP <=> ADP + GDP in the cytosol. Adentylate kinase (GTP) (EC 2.7.4.10, 2.7.4.4), encoded by adk [SFV_0447].
- ATP => CAMP + Diphosphate in the cytosol. Adenylate cyclase (EC 4.6.1.1), encoded by cyaA [SFV_3696].
- CAMP + H2O => AMP + H+ in the cytosol. 3',5'-cyclic-nucleotide phosphodiesterase (EC 3.1.4.53, 3.1.4.17), encoded by SFV_1734.
- ADPribose + H2O => AMP + 2 H+ + Alpha-D-Ribose 5-phosphate in the cytosol. ADPribose diphosphatase (EC 3.6.1.13), encoded by yrfE [SFV_3402] or yqiE [SFV_3079].
- P1,P5-Bis(5'-adenosyl) pentaphosphate + H2O => ADP + ATP + 2 H+ in the cytosol. Ap5A hydrolase (EC 3.6.1.61), encoded by apaH [SFV_0043].
- AMP + H2O => Adenine + Alpha-D-Ribose 5-phosphate in the cytosol. AMP nucleosidase (EC 3.2.2.4), encoded by amn [SFV_2053].
- Adenine + H2O + H+ => Hypoxanthine + Ammonium in the cytosol. Adenine deaminase (EC 3.5.4.2), encoded by yicP [SFV_3844].
- H2O + Hypoxanthine + Nicotinamide adenine dinucleotide => H+ + Nicotinamide adenine dinucleotide - reduced + Xanthine in the cytosol. Hypoxanthine dehydrogenase (EC 1.17.1.4), encoded by SFV_2931 and ygeT [SFV_2932] and SFV_2933.
- H2O + Nicotinamide adenine dinucleotide + Xanthine => H+ + Nicotinamide adenine dinucleotide - reduced + Urate in the cytosol. Xanthine dehydrogenase (EC 1.17.1.4), encoded by SFV_2931 and ygeT [SFV_2932] and SFV_2933.
- 5-Phospho-alpha-D-ribose 1-diphosphate + Xanthine => Diphosphate + Xanthosine 5'-phosphate in the cytosol. Xanthine phosphoribosyltransferase (EC 2.4.2.8, 2.4.2.22), encoded by gpt [SFV_0292].
- H2O + Xanthosine 5'-phosphate => Phosphate + Xanthosine in the cytosol. 5'-nucleotidase (XMP) (EC 3.1.3.5), encoded by surE [SFV_2754].
- H2O + Xanthosine => D-Ribose + Xanthine in the cytosol. Xanthosine hydrolase (EC 3.2.2.1), encoded by yaaF [SFV_0024].
- Phosphate + Xanthosine <=> Alpha-D-Ribose 1-phosphate + Xanthine in the cytosol. Purine-nucleoside phosphorylase (Xanthosine) (EC 2.4.2.1, 2.4.2.-), encoded by xapA.
- Adenosine + Phosphate <=> Adenine + Alpha-D-Ribose 1-phosphate in the cytosol. Purine-nucleoside phosphorylase (Adenosine) (EC 2.4.2.1), encoded by deoD [SFV_4418].
- Adenine + 5-Phospho-alpha-D-ribose 1-diphosphate => AMP + Diphosphate in the cytosol. Adenine phosphoribosyltransferase (EC 2.4.2.8, 2.4.2.7), encoded by apt [SFV_0442].
- Deoxyadenosine + Phosphate <=> 2-Deoxy-D-ribose 1-phosphate + Adenine in the cytosol. Purine-nucleoside phosphorylase (Deoxyadenosine) (EC 2.4.2.1), encoded by deoD [SFV_4418].
- Deoxyuridine + Phosphate <=> 2-Deoxy-D-ribose 1-phosphate + Uracil in the cytosol. Deoxyuridine phosphorylase (EC 2.4.2.3, 2.4.2.1, 2.4.2.4, 2.4.2.2), encoded by deoA [SFV_4416] or deoD [SFV_4418].
- Deoxyguanosine + Phosphate <=> 2-Deoxy-D-ribose 1-phosphate + Guanine in the cytosol. Purine-nucleoside phosphorylase (Deoxyguanosine) (EC 2.4.2.1, 2.4.2.4), encoded by deoD [SFV_4418].
- Deoxyinosine + Phosphate <=> 2-Deoxy-D-ribose 1-phosphate + Hypoxanthine in the cytosol. Purine-nucleoside phosphorylase (Deoxyinosine) (EC 2.4.2.1, 2.4.2.4), encoded by deoD [SFV_4418].
- Phosphate + Thymidine <=> 2-Deoxy-D-ribose 1-phosphate + Thymine in the cytosol. Thymidine phosphorylase (EC 2.4.2.4, 2.4.2.2), encoded by deoA [SFV_4416].
- Hypoxanthine + 5-Phospho-alpha-D-ribose 1-diphosphate => IMP + Diphosphate in the cytosol. Hypoxanthine phosphoribosyltransferase (Hypoxanthine) (EC 2.4.2.8), encoded by gpt [SFV_0292] or hpt [SFV_0116].
- H2O + IMP => Inosine + Phosphate in the cytosol. 5'-nucleotidase (IMP) (EC 3.1.3.5, 3.1.3.99), encoded by surE [SFV_2754].
- H2O + Inosine => Hypoxanthine + D-Ribose in the cytosol. Inosine hydrolase (EC 3.2.2.8, 3.2.2.2, 3.2.2.1), encoded by yaaF [SFV_0024].
- Inosine + Phosphate <=> Hypoxanthine + Alpha-D-Ribose 1-phosphate in the cytosol. Purine-nucleoside phosphorylase (Inosine) (EC 2.4.2.15, 2.4.2.1), encoded by deoD [SFV_4418].
- Guanosine + Phosphate <=> Guanine + Alpha-D-Ribose 1-phosphate in the cytosol. Purine-nucleoside phosphorylase (Guanosine) (EC 2.4.2.15, 2.4.2.1), encoded by deoD [SFV_4418].
- Guanine + 5-Phospho-alpha-D-ribose 1-diphosphate => GMP + Diphosphate in the cytosol. Guanine phosphoribosyltransferase (EC 2.4.2.8, 2.4.2.7, 2.4.2.22), encoded by gpt [SFV_0292] or hpt [SFV_0116].
- ATP + GMP <=> ADP + GDP in the cytosol. Guanylate kinase (GMP:ATP) (EC 2.7.4.8), encoded by gmk [SFV_3881].
- GMP + H2O => Guanosine + Phosphate in the cytosol. 5'-nucleotidase (GMP) (EC 3.1.3.5), encoded by surE [SFV_2754].
- ATP + Guanosine => ADP + GMP + H+ in the cytosol. Guanosine kinase (EC 2.7.1.73), encoded by gsk [SFV_0450].
- Phosphate + Uridine <=> Alpha-D-Ribose 1-phosphate + Uracil in the cytosol. Pyrimidine-nucleoside phosphorylase (uracil) (EC 2.4.2.3, 2.4.2.2), encoded by udp [SFV_3667].
- 5,6-dihydrouracil + Nicotinamide adenine dinucleotide <=> H+ + Nicotinamide adenine dinucleotide - reduced + Uracil in the cytosol. Dihydrouracil dehydrogenase (NAD) (EC 1.3.1.1), encoded by preA and SFV_2221.
- H+ + Nicotinamide adenine dinucleotide - reduced + O2 + Uracil => Nicotinamide adenine dinucleotide + Ureidoacrylate peracid in the cytosol. Pyrimidine oxygenase, encoded by SFV_1024 and SFV_1019.
- H2O + Ureidoacrylate peracid => Carbamate + H+ + Peroxyaminoacrylate in the cytosol. Peroxyureidoacrylate hydrolase (EC 3.5.1.110), encoded by SFV_1023.
- Carbamate + 2 H+ => CO2 + Ammonium in the cytosol. Carbamate deaminase (EC 4.2.1.104, 3.5.1.110), spontaneous (no gene).
- Nicotinamide adenine dinucleotide - reduced + Peroxyaminoacrylate => 3-Aminoacrylate + H2O + Nicotinamide adenine dinucleotide in the cytosol. Peroxyaminoacrylate reductase, encoded by SFV_1022.
- 3-Aminoacrylate + H2O + H+ => Malonate semialdehyde + Ammonium in the cytosol. 3-aminoacrylate hydrolase (EC 3.5.1.-), encoded by SFV_1021.
- H+ + Malonate semialdehyde + Nicotinamide adenine dinucleotide phosphate - reduced => 3-Hydroxypropanoate + Nicotinamide adenine dinucleotide phosphate in the cytosol. Malonic semialdehyde reductase (EC 1.1.1.298, 1.1.1.-), encoded by SFV_1020 or ydfG [SFV_1551].
- 5-Phospho-alpha-D-ribose 1-diphosphate + Uracil => Diphosphate + UMP in the cytosol. Uracil phosphoribosyltransferase (EC 2.4.2.9), encoded by upp [SFV_2543].
- H2O + UMP => Phosphate + Uridine in the cytosol. 5'-nucleotidase (UMP) (EC 3.1.3.5), encoded by surE [SFV_2754] or yjjG [SFV_4408].
- GTP + Uridine => GDP + H+ + UMP in the cytosol. Uridine kinase (GTP:Uridine) (EC 2.7.1.48), encoded by udk [SFV_2125].
- ATP + UMP <=> ADP + UDP in the cytosol. UMP kinase (EC 2.7.4.4, 2.7.4.22, 2.7.4.14), encoded by cmk [SFV_0911] or pyrH [SFV_0154].
- ATP + Inosine => ADP + H+ + IMP in the cytosol. Insosine kinase (EC 2.7.1.73), encoded by gsk [SFV_0450].
- 2 ATP + H+ => P1,P4-Bis(5'-adenosyl) tetraphosphate + Diphosphate in the cytosol. Ap4A synthetase (EC 2.7.7), encoded by lysS [SFV_2938].
- P1,P4-Bis(5'-adenosyl) tetraphosphate + H2O => 2 ADP + 2 H+ in the cytosol. Ap4A hydrolase (EC 3.6.1.41), encoded by apaH [SFV_0043].
- ATP + H2O + H+ => ITP + Ammonium in the cytosol. ATP amine hydrolysis (spontaneous) (EC 3.5.4.17, 3.5.4.18), spontaneous (no gene).
- AMP + ITP <=> ADP + IDP in the cytosol. Adentylate kinase (ITP), encoded by adk [SFV_0447].
- H2O + ITP => H+ + IDP + Phosphate in the cytosol. Nucleoside-triphosphatase (ITP) (EC 3.6.1.5), encoded by yjeQ [SFV_4318] or yjjX [SFV_4428].
- H2O + ITP => H+ + IMP + Diphosphate in the cytosol. Nucleoside triphosphate pyrophosphorylase (itp) (EC 3.6.1.8, 3.6.1.-, 3.6.1.9), encoded by yggV [SFV_3008].
- CMP + H2O => Cytosine + Alpha-D-Ribose 5-phosphate in the cytosol. CMP nucleosidase (EC 3.2.2.10), no gene assigned.
- ATP + CMP <=> ADP + CDP in the cytosol. Cytidylate kinase (CMP) (EC 2.7.4.25, 2.7.4.14), encoded by cmk [SFV_0911].
- ATP + CDP <=> ADP + CTP in the cytosol. Nucleoside-diphosphate kinase (ATP:CDP) (EC 2.7.4.6), encoded by ndk [SFV_2565] or adk [SFV_0447].
- CTP + H2O => CDP + H+ + Phosphate in the cytosol. Nucleoside-triphosphatase (CTP) (EC 3.6.1.5, 3.6.1.15), encoded by yjeQ [SFV_4318].
- CDP + Reduced thioredoxin => DCDP + H2O + Oxidized thioredoxin in the cytosol. Ribonucleoside-diphosphate reductase (CDP) (EC 1.17.4.1), encoded by ((nrdA [SFV_2307] and nrdB [SFV_2308]) and trxA [SFV_3723]) or ((nrdA [SFV_2307] and nrdB [SFV_2308]) and trxC [SFV_2645]).
- ATP + DCMP <=> ADP + DCDP in the cytosol. Cytidylate kinase (dCMP) (EC 2.7.4.13, 2.7.4.14, 2.7.4.25), encoded by cmk [SFV_0911].
- ATP + DCDP <=> ADP + DCTP in the cytosol. Nucleoside-diphosphate kinase (ATP:dCDP) (EC 2.7.4.6), encoded by adk [SFV_0447] or ndk [SFV_2565].
- DCTP + H2O + H+ => DUTP + Ammonium in the cytosol. DCTP deaminase (EC 3.5.4.13), encoded by dcd [SFV_2124].
- DUTP + H2O => DUMP + H+ + Diphosphate in the cytosol. DUTP diphosphatase (EC 3.6.1.-, 3.6.1.23, 3.6.1.9), encoded by dut [SFV_3890] or yfaO [SFV_2321].
- DUMP + H2O => Deoxyuridine + Phosphate in the cytosol. 5'-nucleotidase (dUMP) (EC 3.1.3.5, 3.1.3.89), encoded by SFV_2358 or surE [SFV_2754] or yjjG [SFV_4408].
- ATP + Deoxyuridine => ADP + DUMP + H+ in the cytosol. Deoxyuridine kinase (ATP:Deoxyuridine) (EC 2.7.1.145, 2.7.1.21), encoded by tdk [SFV_1251].
- DUMP + 5,10-Methylenetetrahydrofolate => 7,8-Dihydrofolate + DTMP in the cytosol. Thymidylate synthase (EC 2.1.1.45), encoded by thyA [SFV_2905].
- ATP + DTMP <=> ADP + DTDP in the cytosol. DTMP kinase (EC 2.7.4.13, 2.7.4.12, 2.7.4.9), encoded by tmk [SFV_1118].
- ATP + DTDP <=> ADP + DTTP in the cytosol. Nucleoside-diphosphate kinase (ATP:dTDP) (EC 2.7.4.6), encoded by adk [SFV_0447] or ndk [SFV_2565].
- DTTP + H2O => DTMP + H+ + Diphosphate in the cytosol. Nucleoside triphosphate pyrophosphorylase (dttp) (EC 3.6.1.19, 3.6.1.9), encoded by mazG [SFV_2674] or yfaO [SFV_2321].
- DTMP + H2O => Phosphate + Thymidine in the cytosol. 5'-nucleotidase (dTMP) (EC 3.1.3.35, 3.1.3.89, 3.1.3.5), encoded by SFV_2358 or surE [SFV_2754] or yjjG [SFV_4408].
- ATP + Thymidine => ADP + DTMP + H+ in the cytosol. Thymidine kinase (ATP:thymidine) (EC 2.7.1.145, 2.7.1.21), encoded by tdk [SFV_1251].
- ATP + DUMP <=> ADP + DUDP in the cytosol. Uridylate kinase (dUMP) (EC 2.7.4.13, 2.7.4.4, 2.7.4.9), encoded by pyrH [SFV_0154].
- ATP + DUDP <=> ADP + DUTP in the cytosol. Nucleoside-diphosphate kinase (ATP:dUDP) (EC 2.7.4.6), encoded by ndk [SFV_2565] or adk [SFV_0447].
- DCTP + H2O => DCMP + H+ + Diphosphate in the cytosol. Nucleoside triphosphate pyrophosphorylase (dctp) (EC 3.6.1.9, 3.6.1.12, 3.6.1.65), encoded by mazG [SFV_2674] or yfaO [SFV_2321] or SFV_1459.
- DCMP + H2O => Deoxycytidine + Phosphate in the cytosol. 5'-nucleotidase (dCMP) (EC 3.1.3.5, 3.1.3.89), encoded by surE [SFV_2754] or SFV_2358.
- Deoxycytidine + H2O + H+ => Deoxyuridine + Ammonium in the cytosol. Deoxycytidine deaminase (EC 3.5.4.5), encoded by cdd [SFV_2218].
- CDP + Glutaredoxin (reduced) => DCDP + Glutaredoxin (oxidized) + H2O in the cytosol. Ribonucleoside-diphosphate reductase (CDP) (glutaredoxin), encoded by (grxA [SFV_0834] and (nrdE [SFV_2828] and nrdF [SFV_2827])) or (grxC [SFV_3921] and (nrdE [SFV_2828] and nrdF [SFV_2827])) or (ydhD [SFV_1676] and (nrdE [SFV_2828] and nrdF [SFV_2827])) or (grxB [SFV_1086] and (nrdE [SFV_2828] and nrdF [SFV_2827])).
- CTP + H2O => CMP + H+ + Diphosphate in the cytosol. Nucleoside triphosphate pyrophosphorylase (ctp) (EC 3.6.1.8, 3.6.1.9, 3.6.1.65), encoded by SFV_1459 or mazG [SFV_2674].
- CTP + 2 Flavodoxin reduced + 2 H+ => DCTP + 2 Flavodoxin semi oxidized + H2O in the cytosol. Ribonucleoside-triphosphate reductase (CTP) (flavodoxin), encoded by (fldA [SFV_0647] and fpr [SFV_3995] and nrdD [SFV_4253] and nrdG [SFV_4254]) or (fldB [SFV_2943] and fpr [SFV_3995] and nrdD [SFV_4253] and nrdG [SFV_4254]) or (fldA [SFV_0647] and nrdD [SFV_4253]) or (fldB [SFV_2943] and nrdD [SFV_4253]).
- P1,P4-Bis(5'-guanosyl) tetraphosphate + H2O => 2 GDP + 2 H+ in the cytosol. Gp4G hydrolase, encoded by apaH [SFV_0043].
- H2O + Xanthosine 5'-phosphate => Phosphate + Xanthosine in the periplasm. 5'-nucleotidase (XMP) (EC 3.1.3.5), encoded by aphA [SFV_4158].
- H2O + IMP => Inosine + Phosphate in the periplasm. 5'-nucleotidase (IMP) (EC 3.1.3.5, 3.1.3.99), encoded by aphA [SFV_4158].
- DIMP C10H12N4O7P + H2O => Deoxyinosine + Phosphate in the periplasm. 5'-nucleotidase (dIMP) (periplasm), encoded by aphA [SFV_4158].
- DUMP + H2O => Deoxyuridine + Phosphate in the periplasm. 5'-nucleotidase (dUMP) (EC 3.1.3.5, 3.1.3.89), encoded by aphA [SFV_4158].
- H2O + UMP => Phosphate + Uridine in the periplasm. 5'-nucleotidase (UMP) (EC 3.1.3.5), encoded by aphA [SFV_4158].
- ATP + GDP <=> ADP + GTP in the cytosol. Nucleoside-diphosphate kinase (ATP:GDP) (EC 2.7.4.6), encoded by adk [SFV_0447] or ndk [SFV_2565].
- ATP + UDP <=> ADP + UTP in the cytosol. Nucleoside-diphosphate kinase (ATP:UDP) (EC 2.7.4.6), encoded by adk [SFV_0447] or ndk [SFV_2565].
- H2O + UTP => H+ + Diphosphate + UMP in the cytosol. Nucleoside triphosphate pyrophosphorylase (utp) (EC 3.6.1.8, 3.6.1.9), encoded by mazG [SFV_2674].
- 2 Flavodoxin reduced + 2 H+ + UTP => DUTP + 2 Flavodoxin semi oxidized + H2O in the cytosol. Ribonucleoside-triphosphate reductase (UTP) (flavodoxin), encoded by (fldA [SFV_0647] and fpr [SFV_3995] and nrdD [SFV_4253] and nrdG [SFV_4254]) or (fldB [SFV_2943] and fpr [SFV_3995] and nrdD [SFV_4253] and nrdG [SFV_4254]) or (fldA [SFV_0647] and nrdD [SFV_4253]) or (fldB [SFV_2943] and nrdD [SFV_4253]).
- DCMP + H2O => Deoxycytidine + Phosphate in the periplasm. 5'-nucleotidase (dCMP) (EC 3.1.3.5, 3.1.3.89), encoded by aphA [SFV_4158].
- CMP + H2O => Cytidine + Phosphate in the cytosol. 5'-nucleotidase (CMP) (EC 3.1.3.5, 3.1.3.91), encoded by surE [SFV_2754].
- Cytidine + H2O + H+ => Ammonium + Uridine in the cytosol. Cytidine deaminase (EC 3.5.4.5), encoded by cdd [SFV_2218].
- Cytidine + GTP => CMP + GDP + H+ in the cytosol. Cytidine kinase (GTP) (EC 2.7.1.48, 2.7.1.213), encoded by udk [SFV_2125].
- CMP + H2O => Cytidine + Phosphate in the periplasm. 5'-nucleotidase (CMP) (EC 3.1.3.5, 3.1.3.91), encoded by aphA [SFV_4158].
- DTMP + H2O => Phosphate + Thymidine in the periplasm. 5'-nucleotidase (dTMP) (EC 3.1.3.35, 3.1.3.89, 3.1.3.5), encoded by aphA [SFV_4158].
- DAMP + H2O => Deoxyadenosine + Phosphate in the periplasm. 5'-nucleotidase (dAMP) (EC 3.1.3.5, 3.1.3.89), encoded by aphA [SFV_4158].
- AMP + H2O => Adenosine + Phosphate in the cytosol. 5'-nucleotidase (AMP) (EC 3.1.3.5), encoded by surE [SFV_2754].
- Adenosine + H2O + H+ => Inosine + Ammonium in the cytosol. Adenosine deaminase (EC 3.5.4.4), encoded by add [SFV_1640].
- Adenosine + ATP => ADP + AMP + H+ in the cytosol. Adenosine kinase (EC 2.7.1.74, 2.7.1.20), encoded by adk [SFV_0447].
- AMP + H2O => Adenosine + Phosphate in the periplasm. 5'-nucleotidase (AMP) (EC 3.1.3.5), encoded by aphA [SFV_4158].
- DGMP + H2O => Deoxyguanosine + Phosphate in the periplasm. 5'-nucleotidase (dGMP) (EC 3.1.3.5, 3.1.3.89), encoded by aphA [SFV_4158].
- GMP + H2O => Guanosine + Phosphate in the periplasm. 5'-nucleotidase (GMP) (EC 3.1.3.5), encoded by aphA [SFV_4158].
- ATP + H+ + Nicotinate D-ribonucleotide <=> Deamino-NAD+ + Diphosphate in the cytosol. Nicotinate-nucleotide adenylyltransferase (EC 2.7.7.18, 2.7.7.1), encoded by ybeN [SFV_0687].
- GTP + H2O => GDP + H+ + Phosphate in the cytosol. Nucleoside-triphosphatase (GTP) (EC 3.6.1.5, 3.6.5.5, 3.6.1.15, 3.6.5.3, 3.6.5.1, 3.6.5.2, 3.6.5.6, 3.6.5.4), encoded by yjeQ [SFV_4318].
- GTP + H2O => GDP + H+ + Phosphate in the periplasm. Nucleoside-triphosphatase (GTP) (periplasm) (EC 3.6.1.5, 3.6.5.5, 3.6.1.15, 3.6.5.3, 3.6.5.1, 3.6.5.2, 3.6.5.6, 3.6.5.4), encoded by appA [SFV_0989].
- GTP + H2O => GMP + H+ + Diphosphate in the cytosol. Nucleoside triphosphate pyrophosphorylase (gtp) (EC 3.6.1.8, 3.6.1.-, 3.6.1.9), encoded by mutT [SFV_0092] or mazG [SFV_2674].
- ATP + H2O => AMP + H+ + Diphosphate in the cytosol. Nucleoside triphosphate pyrophosphorylase (atp) (EC 3.6.1.8, 3.6.1.9), encoded by mazG [SFV_2674].
- GTP + H2O => Guanosine + Inorganic triphosphate in the cytosol. Nucleoside triphosphate tripolyhydrolase, encoded by dgt [SFV_0145].
- GTP + H2O + H+ => Ammonium + XTP in the cytosol. GTP amine hydrolysis (spontaneous), spontaneous (no gene).
- H2O + XTP => H+ + Phosphate + XDP in the cytosol. Nucleoside-triphosphatase (XTP) (EC 3.6.1), encoded by yjjX [SFV_4428].
- H2O + XTP => H+ + Diphosphate + Xanthosine 5'-phosphate in the cytosol. Nucleoside triphosphate pyrophosphorylase (xtp) (EC 3.6.1.66, 3.6.1.-), encoded by yggV [SFV_3008].
- GTP => 3',5'-Cyclic GMP + Diphosphate in the cytosol. Guanylate cyclase (EC 4.6.1.2, 4.6.1.1), no gene assigned.
- 3',5'-Cyclic GMP + H2O => GMP + H+ in the cytosol. 3',5'-cyclic-nucleotide phosphodiesterase (EC 3.1.4.35, 3.1.4.17), encoded by SFV_1734.
- GDP + Glutaredoxin (reduced) => DGDP + Glutaredoxin (oxidized) + H2O in the cytosol. Ribonucleoside-diphosphate reductase (GDP) (glutaredoxin), encoded by (grxA [SFV_0834] and (nrdE [SFV_2828] and nrdF [SFV_2827])) or (grxC [SFV_3921] and (nrdE [SFV_2828] and nrdF [SFV_2827])) or (grxB [SFV_1086] and (nrdE [SFV_2828] and nrdF [SFV_2827])) or (ydhD [SFV_1676] and (nrdE [SFV_2828] and nrdF [SFV_2827])).
- ATP + DGMP <=> ADP + DGDP in the cytosol. Deoxyguanylate kinase (dGMP:ATP) (EC 2.7.4.13, 2.7.4.12, 2.7.4.8), encoded by gmk [SFV_3881].
- ATP + DGDP <=> ADP + DGTP in the cytosol. Nucleoside-diphosphate kinase (ATP:dGDP) (EC 2.7.4.6), encoded by adk [SFV_0447] or ndk [SFV_2565].
- DGTP + H2O => DGMP + H+ + Diphosphate in the cytosol. Nucleoside triphosphate pyrophosphorylase (dgtp) (EC 3.6.1.-, 3.6.1.19, 3.6.1.9), encoded by mutT [SFV_0092] or mazG [SFV_2674].
- DGMP + H2O => Deoxyguanosine + Phosphate in the cytosol. 5'-nucleotidase (dGMP) (EC 3.1.3.5, 3.1.3.89), encoded by SFV_2358 or surE [SFV_2754].
- DGTP + H2O => Deoxyguanosine + Inorganic triphosphate in the cytosol. Nucleoside triphosphate tripolyhydrolase (EC 3.1.5.1), encoded by dgt [SFV_0145].
- Reduced thioredoxin + UDP => DUDP + H2O + Oxidized thioredoxin in the cytosol. Ribonucleoside-diphosphate reductase (UDP) (EC 1.17.4.1), encoded by ((nrdA [SFV_2307] and nrdB [SFV_2308]) and trxA [SFV_3723]) or ((nrdA [SFV_2307] and nrdB [SFV_2308]) and trxC [SFV_2645]).
- Glutaredoxin (reduced) + UDP => DUDP + Glutaredoxin (oxidized) + H2O in the cytosol. Ribonucleoside-diphosphate reductase (UDP) (glutaredoxin), encoded by (grxA [SFV_0834] and (nrdE [SFV_2828] and nrdF [SFV_2827])) or (grxB [SFV_1086] and (nrdE [SFV_2828] and nrdF [SFV_2827])) or (grxC [SFV_3921] and (nrdE [SFV_2828] and nrdF [SFV_2827])) or (ydhD [SFV_1676] and (nrdE [SFV_2828] and nrdF [SFV_2827])).
- ATP + 2 Flavodoxin reduced + 2 H+ => DATP + 2 Flavodoxin semi oxidized + H2O in the cytosol. Ribonucleoside-triphosphate reductase (ATP) (flavodoxin), encoded by (fldA [SFV_0647] and fpr [SFV_3995] and nrdD [SFV_4253] and nrdG [SFV_4254]) or (fldB [SFV_2943] and fpr [SFV_3995] and nrdD [SFV_4253] and nrdG [SFV_4254]) or (fldA [SFV_0647] and nrdD [SFV_4253]) or (fldB [SFV_2943] and nrdD [SFV_4253]).
- DATP + H2O + H+ => DITP(4-) + Ammonium in the cytosol. DATP amine hydrolysis (spontaneous), spontaneous (no gene).
- DITP(4-) + H2O => DIDP; 2'-deoxyinosine-5'-diphosphate(3-) + H+ + Phosphate in the cytosol. Nucleoside-triphosphatase (dITP), encoded by yjjX [SFV_4428].
- DITP(4-) + H2O => DIMP C10H12N4O7P + H+ + Diphosphate in the cytosol. Nucleoside triphosphate pyrophosphorylase (ditp) (EC 3.6.1.66, 3.6.1.-), encoded by yggV [SFV_3008].
- DIMP C10H12N4O7P + H2O => Deoxyinosine + Phosphate in the cytosol. 5'-nucleotidase (dIMP), encoded by SFV_2358 or surE [SFV_2754].
- ATP + DADP <=> ADP + DATP in the cytosol. Nucleoside-diphosphate kinase (ATP:dADP) (EC 2.7.4.6), encoded by adk [SFV_0447] or ndk [SFV_2565].
- DATP + H2O => DAMP + H+ + Diphosphate in the cytosol. Nucleoside triphosphate pyrophosphorylase (datp) (EC 3.6.1.19, 3.6.1.9), encoded by mazG [SFV_2674] or ntpA [SFV_1867].
- ATP + DAMP <=> ADP + DADP in the cytosol. Deoxyadenylate kinase (EC 2.7.4.11, 2.7.4.13, 2.7.4.3), encoded by adk [SFV_0447].
- DAMP + H2O => Deoxyadenosine + Phosphate in the cytosol. 5'-nucleotidase (dAMP) (EC 3.1.3.5, 3.1.3.89), encoded by SFV_2358 or surE [SFV_2754].
- Deoxyadenosine + H2O + H+ => Deoxyinosine + Ammonium in the cytosol. Deoxyadenosine deaminase (EC 3.5.4.4), encoded by add [SFV_1640].
- 2 Flavodoxin reduced + GTP + 2 H+ => DGTP + 2 Flavodoxin semi oxidized + H2O in the cytosol. Ribonucleoside-triphosphate reductase (GTP) (flavodoxin), encoded by (fldA [SFV_0647] and fpr [SFV_3995] and nrdD [SFV_4253] and nrdG [SFV_4254]) or (fldB [SFV_2943] and fpr [SFV_3995] and nrdD [SFV_4253] and nrdG [SFV_4254]) or (fldA [SFV_0647] and nrdD [SFV_4253]) or (fldB [SFV_2943] and nrdD [SFV_4253]).
- ADP + Reduced thioredoxin => DADP + H2O + Oxidized thioredoxin in the cytosol. Ribonucleoside-diphosphate reductase (ADP) (EC 1.17.4.1), encoded by ((nrdA [SFV_2307] and nrdB [SFV_2308]) and trxC [SFV_2645]) or ((nrdA [SFV_2307] and nrdB [SFV_2308]) and trxA [SFV_3723]).
- ADP + Glutaredoxin (reduced) => DADP + Glutaredoxin (oxidized) + H2O in the cytosol. Ribonucleoside-diphosphate reductase (ADP) (glutaredoxin), encoded by (grxB [SFV_1086] and (nrdE [SFV_2828] and nrdF [SFV_2827])) or (grxC [SFV_3921] and (nrdE [SFV_2828] and nrdF [SFV_2827])) or (ydhD [SFV_1676] and (nrdE [SFV_2828] and nrdF [SFV_2827])) or (grxA [SFV_0834] and (nrdE [SFV_2828] and nrdF [SFV_2827])).
- GDP + Reduced thioredoxin => DGDP + H2O + Oxidized thioredoxin in the cytosol. Ribonucleoside-diphosphate reductase (GDP) (EC 1.17.4.1), encoded by ((nrdA [SFV_2307] and nrdB [SFV_2308]) and trxA [SFV_3723]) or ((nrdA [SFV_2307] and nrdB [SFV_2308]) and trxC [SFV_2645]).